Protein lipoylation via endogenous pathway in Coprinopsis cinerea (strain Okayama-7 / 130 / ATCC MYA-4618 / FGSC 9003) (Inky cap fungus) (Hormographiella aspergillata)

Class: Protein modification

Sub-pathway: protein N(6)-(lipoyl)lysine from octanoyl-[acyl-carrier-protein]
Step 2 of 2: Lipoyl synthase, mitochondrial, gene CC1G_03624, UniProt A8N1T1, EC 2.8.1.8
  [[Fe-S] cluster scaffold protein carrying a second [4Fe-4S](2+) cluster] + N(6)-octanoyl-L-lysyl-[protein] + 2 oxidized [2Fe-2S]-[ferredoxin] + 2 S-adenosyl-L-methionine + 4 H(+) = [[Fe-S] cluster scaffold protein] + N(6)-[(R)-dihydrolipoyl]-L-lysyl-[protein] + 4 Fe(3+) + 2 hydrogen sulfide + 2 5'-deoxyadenosine + 2 L-methionine + 2 reduced [2Fe-2S]-[ferredoxin] [RHEA:16585]
  Cofactors: [4Fe-4S] cluster
  Location: Mitochondrion
  Function: Catalyzes the radical-mediated insertion of two sulfur atoms into the C-6 and C-8 positions of the octanoyl moiety bound to the lipoyl domains of lipoate-dependent enzymes, thereby converting the octanoylated domains into lipoylated derivatives.
  Evidence for the pathway: by sequence model
